alpha-1,6-mannosyltransferase complex(Anp1p/Mnn9p)
Organism: Saccharomyces cerevisiae S288C
Source: CYC2008 curated catalogue

Subunits:
ANP1
HOC1
MNN10
MNN11
MNN9

Method: Affinity Capture-Western
References: PMID 9430634